echinocystic acid
Cricetulus griseus, Comparative Toxicogenomics Database, MeSH C022999

Echinocystic acid results in decreased activity of protein:
- SLCO1B1 (PMID 38761881)
